Protein: Snap25 (synaptosomal-associated protein 25)
Species: Mus musculus
Database: PhosphoSitePlus regulatory sites
Protein type: Vesicle
UniProt: P60879

Modified sites with a known effect (2):
- T138 phosphorylation: GGFIRRVtNDARENE | domain SNAP-25 | function: molecular association, regulation | process: exocytosis, inhibited | protein binding: STX1A (disrupted) | PMID 28486561
- S187 phosphorylation: RIMEKADsNKTRIDE | function: activity, inhibited | process: neural plasticity; exocytosis, altered | PMID 12417653; 18162553; 28801590; 35309682
